Pathway: LPS lipid A biosynthesis
Organism: Rhodococcus opacus (strain B4)

Class: Bacterial outer membrane biogenesis

Member: Bifunctional protein GlmU, gene glmU (ROP_57890), UniProt C1AY41, EC 2.7.7.23, 2.3.1.157
  alpha-D-glucosamine 1-phosphate + acetyl-CoA = N-acetyl-alpha-D-glucosamine 1-phosphate + CoA + H(+) [RHEA:13725]
  N-acetyl-alpha-D-glucosamine 1-phosphate + UTP + H(+) = UDP-N-acetyl-alpha-D-glucosamine + diphosphate [RHEA:13509]
  Cofactors: Mg(2+)
  Location: Cytoplasm
  Evidence for the pathway: by sequence model
